Organism: Drosophila melanogaster
Source: Phospho.ELM

Substrates and sites (6):
- ftz (fushi tarazu): T262 KDSKRTRQTYTRYQTLELEKE; PMID 9545243, 10370126
- Lam (Lamin): S50 ASSPLSPTRHSRVAEKVELQN; PMID 9013881
- Lsd-1 (Lipid storage droplet-1): S20 LHLEAIDRIGSIPLVESSVKR; PMID 18342616
- ple (pale): S32 IENGYPSRRRSLVDDARFETL; PMID 10358021
- Rel (Relish): S431 VNVYIELIRPSDDERSFPALP; PMID 19135474
- slo (slowpoke): S978 GSPIVLQRRGSVYGANVPMIT; PMID 12019304, 10234050

Kinase or kinase group: PKA group drome
